Reaction: a C87-trans-keto-mycolate-[pks13] + Acceptor = a reduced two electron carrier
Not balanced or not checked.
Compounds:
- a C87-trans-keto-mycolate-[pks13] (MNXM10862; metacycM:C87-trans-keto-mycolate-pks13), C86H167O3*, charge 0, SMILES [*]C(=O)C(CCCCCCCCCCCCCCCCCCCCCCCCCC)[C@H](O)CCCCCCCCCCCCCCCCC1CC1C(C)CCCCCCCCCCCCCCCCC(=O)C(C)CCCCCCCCCCCCCCCCC
- Acceptor (MNXM8975; keggC:C00028)
- a reduced two electron carrier (MNXM36; metacycM:Donor-H2), H4*, charge 0, SMILES [H][*]([H])([H])[H]

The same reaction in each source database:
- ModelSEED: Acceptor + C87-trans-keto-mycolate-pks13 = Donor-H2

Names: 3-oxo-C87-trans-keto-mycolate reductase

Source identifiers: ModelSEED rxn44959
MetaNetX MNXR186023
